calcrla (ZFIN:ZDB-GENE-040822-26)
Organism: Danio rerio
Type: Gene Ontology causal activity model

Annotated activities:
- calcrla acts causally upstream of or within somitogenesis [genetic interaction: PMID 18326814]
- calcrla acts causally upstream of or within artery morphogenesis [mutant phenotype: PMID 18326814]
- calcrla acts causally upstream of or within chloride ion homeostasis [mutant phenotype: PMID 27306053]
- calcrla acts causally upstream of or within angiogenesis [mutant phenotype: PMID 18326814]